# Medronic acid (USAN)
KEGG drug D04887

Properties
- Formula: CH6O6P2
- Exact mass: 175.964
- Mol weight: 176.0023

Efficacy
- Diagnostic aid (bone imaging)

Class
- Musculo-skeletal system agent
- DG03232  Osteoporosis agent
- DG01600  Bisphosphonate

Classification
- Drug groups > Musculo-skeletal system agent > DG03232  Osteoporosis agent > DG01600  Bisphosphonate > DG01599  Medronic acid

Comment
- Bisphosphonate
- Chemical structure group: DG01599

Cross-references
- CAS: 1984-15-2
- PubChem: 47206651
- ChEBI: 43945
- PDB-CCD: MDN[PDBj]
- LigandBox: D04887
- NIKKAJI: J7.840I
